Kinetic measurements of one enzymatic reaction
Streptococcus bovis: licheninase (EC 3.2.1.73), O07856. Source: Isolation and overexpression of a gene encoding an extracellular beta-(1,3-1,4)-glucanase from Streptococcus bovis JB1 (PMID 9327538).
  forward direction; recombinant; pH 6.5; Vmax 0.005638 mol s^-1 g^-1, Km(beta-D-Glucan) 2.78 mg/ml

Reaction: H2O + beta-D-Glucan <-> Unknown (SABIO-RK)
MetaNetX Reaction: MNXR129710